Fatty Acids
organism not stated, Comparative Toxicogenomics Database, MeSH D005227

Fatty Acids results in increased activity of protein:
- PPARA (PMID 16042408)

Interactions in context:
- Fatty Acids binds to and affects the activity of ALB protein (PMID 16837928)
- CYP1A1 protein affects the degradation of Fatty Acids (PMID 15521013)
- FGF21 protein results in increased oxidation of Fatty Acids (PMID 22338096)
- [Cisplatin results in decreased activity of PPARA protein] which results in decreased oxidation of Fatty Acids (PMID 16316343)
- Fatty Acids binds to and results in increased activity of PPARA protein (PMID 15914710)
- Fibric Acids inhibits the reaction [[Cisplatin results in decreased activity of PPARA protein] which results in decreased oxidation of Fatty Acids] (PMID 16316343)
- PPARA protein affects the metabolism of Fatty Acids (PMID 20075336)
- PPARA protein results in increased uptake of and results in increased metabolism of Fatty Acids (PMID 16511610)
- PPARD protein affects the metabolism of Fatty Acids (PMID 20075336)
- PPARG protein affects the metabolism of Fatty Acids (PMID 20075336)

Effects on cell and tissue processes:
- Fatty Acids results in increased apoptotic process, in Osteoblasts, Cell Line (PMID 21687928)
